C20-CoA (cpd16795) in ModelSEED biochemistry

Formed in:
- NADPH + H+ + trans-2-C20-CoA <=> NADP + C20-CoA (rxn13102)
Consumed in:
- H+ + Malonyl-CoA + C20-CoA <=> CoA + CO2 + 3-keto-C22-CoA (rxn12904)